# ELM1

Organism: Saccharomyces cerevisiae S288C
Source: Gene Ontology annotations (SGD)

Targets (1):
- SNF1 (S000002885), AMP-activated serine/threonine-protein kinase catalytic subunit SNF1: target of protein serine/threonine kinase activity, direct assay, PMID 12847291; target of protein serine/threonine kinase activity, direct assay, PMID 16201971

Regulator gene: S000001531, serine/threonine protein kinase ELM1
